An enzyme class
Reactions measured:
- NADP+ + beta-D-Glucose 6-phosphate <-> H+ + NADPH + 6-Phospho-D-glucono-1,5-lactone
- NADP+ + D-Glucose 6-phosphate <-> H+ + NADPH + 6-Phospho-D-glucono-1,5-lactone
- NADP+ + Glucose 6-phosphate <-> H+ + NADPH + 6-Phospho-D-glucono-1,5-lactone
- Glucose 6-phosphate + thio-NADP+ <-> H+ + 6-Phospho-D-glucono-1,5-lactone + thio-NADPH
- Glucose 6-phosphate + thio-NAD+ <-> H+ + 6-Phospho-D-glucono-1,5-lactone + thio-NADH
- NADP+ + D-Galactose 6-phosphate <-> H+ + NADPH + 6-Phospho-D-galactono-1,5-lactone
- NADP+ + 2-Deoxy-D-glucose 6-phosphate <-> H+ + NADPH + 2-Deoxy-6-phospho-D-glucono-1,5-lactone
- NAD+ + Glucose 6-phosphate <-> NADH + H+ + 6-Phospho-D-glucono-1,5-lactone
- NAD+ + D-Glucose 6-phosphate <-> NADH + H+ + 6-Phospho-D-glucono-1,5-lactone
- NAD+ + D-Galactose 6-phosphate <-> NADH + H+ + 6-Phospho-D-galactono-1,5-lactone
- NAD+ + 2-Deoxy-D-glucose 6-phosphate <-> NADH + H+ + 2-Deoxy-6-phospho-D-glucono-1,5-lactone
- NADP+ + 6-Aminoglucose 6-phosphate <-> H+ + NADPH + 6-Aminoglucono-1,5-lactone
- NADP+ + sn-Glycerol 3-phosphate <-> Glycerone phosphate + H+ + NADPH
- Glucose 6-phosphate + Nicotinamide hypoxanthine dinucleotide phosphate <-> H+ + 6-Phospho-D-glucono-1,5-lactone + deamino-NADPH

EC 1.1.1.49, glucose-6-phosphate dehydrogenase (SABIO-RK enzyme)
Other names: D-glucose-6-phosphate:NADP+ 1-oxidoreductase; NADP-glucose-6-phosphate dehydrogenase; Zwischenferment; D-glucose 6-phosphate dehydrogenase; glucose 6-phosphate dehydrogenase (NADP); NADP-dependent glucose 6-phosphate dehydrogenase; 6-phosphoglucose dehydrogenase; Entner-Doudoroff enzyme; glucose-6-phosphate 1-dehydrogenase; G6PDH; GPD
Class: Oxidoreductases > Acting on the CH-OH group of donors > With NAD(+) or NADP(+) as acceptor